tetrahydromethanopterin biosynthesis (MetaCyc pathway; reactions matched in BKMS-react)

1. 7,8-dihydroneopterin = 6-(hydroxymethyl)-7,8-dihydropterin + glycolaldehyde
   enzyme: dihydroneopterin aldolase (EC 4.1.2.25) [Saccharomyces cerevisiae S288C FOL1; Escherichia coli K-12 folB; Arabidopsis thaliana FOLB1, FOLB2, FOLB3; Bacillus subtilis subsp. subtilis str. 168 folB]
   note: natural substrates
   ids: KEGG R03504; MetaCyc H2NEOPTERINALDOL-RXN; SABIO-RK 3293; BRENDA BR357
2. chorismate = 4-hydroxybenzoate + pyruvate
   enzyme: chorismate lyase (EC 4.1.3.40) [Escherichia coli K-12 ubiC]
   note: UbiC; natural substrates
   ids: KEGG R01302; MetaCyc CHORPYRLY-RXN; SABIO-RK 1517; BRENDA BR48792
3. 5-phospho-alpha-D-ribose 1-diphosphate + 4-hydroxybenzoate = 4-(beta-D-ribofuranosyl)phenol 5'-phosphate + CO2 + diphosphate
   enzyme: beta-ribofuranosylphenol 5'-phosphate synthase (EC 2.4.2.54)
   note: natural substrates
   ids: MetaCyc RXN-8124; BRENDA BR50429
4. [1-(2-amino-7-methyl-4-oxo-7,8-dihydro-3H-pteridin-6-yl)]ethyl-(4-aminophenyl)-1-deoxy-D-ribitol + 5-phospho-alpha-D-ribose 1-diphosphate = [1-(2-amino-7-methyl-4-oxo-7,8-dihydro-3H-pteridin-6-yl)]ethyl-(4-aminophenyl)-1-deoxy-5-[1-alpha -D- ribofuranosyl 5-phosphate]-D-ribitol + diphosphate
   enzyme:  (EC 2.4.2)
   note: natural substrates
   ids: MetaCyc RXN-10012
5. 5,6,7,8-Tetrahydromethanopterin + Acceptor <=> 7,8-Dihydromethanopterin + Reduced acceptor
   enzyme: dihydromethanopterin reductase (acceptor) (EC 1.5.99.15)
   note: natural substrates, generic
   ids: MetaCyc RXN-15555
6. [1-(2-amino-7-methyl-4-oxo-7,8-dihydro-3H-pteridin-6-yl)]ethyl-4-(beta-D-ribofuranosyl)aminobenzene 5'-phosphate + reduced two electron carrier = [1-(2-amino-7-methyl-4-oxo-7,8-dihydro-3H-pteridin-6-yl)]ethyl-(4-aminophenyl)-1-deoxy-D-ribitol 5'-phosphate + oxidized electron carrier
   enzyme: no enzyme assigned
   note: natural substrates, generic
   ids: MetaCyc RXN-10010
7. S-adenosyl-L-methionine + 5,10-methylene-tetrahydromethanopterin + 6-(hydroxymethyl)-7,8-dihydropterin + [4Fe-4S]+1 iron-sulfur cluster + reduced two electron carrier = 6-[1-hydroxyethyl]-7-methyl-7,8-dihydropterin + 5'-deoxyadenosine + L-methionine + 7,8-dihydromethanopterin + [4Fe-4S]+2 iron-sulfur cluster + oxidized electron carrier
   enzyme:  (EC 2.1.1)
   note: natural substrates, generic
   ids: MetaCyc RXN-15732
8. [1-(2-amino-7-methyl-4-oxo-7,8-dihydro-3H-pteridin-6-yl)]ethyl-(4-aminophenyl)-1-deoxy-5-[1-alpha -D- ribofuranosyl triphosphate]-D-ribitol + (S)-2-hydroxyglutarate = 7,8-dihydromethanopterin + diphosphate
   enzyme: no enzyme assigned
   note: natural substrates
   ids: MetaCyc RXN-10014
9. 4-(beta-D-ribofuranosyl)hydroxybenzene 5'-phosphate + L-aspartate + ATP = 4-(beta-D-ribofuranosyl)-N-succinylaminobenzene 5'-phosphate + ADP + phosphate + H+
   enzyme:  (EC 6.3.1)
   note: natural substrates
   ids: MetaCyc RXN-15741
10. [1-(2-amino-7-methyl-4-oxo-7,8-dihydro-3H-pteridin-6-yl)]ethyl-(4-aminophenyl)-1-deoxy-5-[1-alpha -D- ribofuranosyl 5-phosphate]-D-ribitol + ATP = [1-(2-amino-7-methyl-4-oxo-7,8-dihydro-3H-pteridin-6-yl)]ethyl-(4-aminophenyl)-1-deoxy-5-[1-alpha -D- ribofuranosyl triphosphate]-D-ribitol + AMP
   enzyme: no enzyme assigned
   note: natural substrates
   ids: MetaCyc RXN-10013
11. [1-(2-amino-7-methyl-4-oxo-7,8-dihydro-3H-pteridin-6-yl)]ethyl-(4-aminophenyl)-1-deoxy-D-ribitol 5'-phosphate + H2O = [1-(2-amino-7-methyl-4-oxo-7,8-dihydro-3H-pteridin-6-yl)]ethyl-(4-aminophenyl)-1-deoxy-D-ribitol + phosphate
   enzyme:  (EC 3.1.3)
   note: natural substrates
   ids: MetaCyc RXN-10011
12. 6-[1-hydroxyethyl]-7-methyl-7,8-dihydropterin + ATP = [1-(2-amino-7-methyl-4-oxo-7,8-dihydro-3H-pteridin-6-yl)]ethyl diphosphate + AMP + H+
   enzyme: 2-amino-4-hydroxy-6-hydroxymethyldihydropteridine diphosphokinase (EC 2.7.6.3) [Saccharomyces cerevisiae S288C FOL1; Escherichia coli K-12 folK; Arabidopsis thaliana CytHPPK/DHPS, MitHPPK/DHPS; Bacillus subtilis subsp. subtilis str. 168 folK]
   note: natural substrates
   ids: MetaCyc RXN-15733
13. 4-(beta-D-ribofuranosyl)-N-succinylaminobenzene 5'-phosphate = 4-(beta-D-ribofuranosyl)aminobenzene-5'-phosphate + fumarate
   enzyme:  (EC 4.3.2)
   note: natural substrates
   ids: MetaCyc RXN-15742
14. 4-(beta-D-ribofuranosyl)aminobenzene-5'-phosphate + [1-(2-amino-7-methyl-4-oxo-7,8-dihydro-3H-pteridin-6-yl)]ethyl diphosphate = [1-(2-amino-7-methyl-4-oxo-7,8-dihydro-3H-pteridin-6-yl)]ethyl-4-(beta-D-ribofuranosyl)aminobenzene 5'-phosphate + diphosphate
   enzyme: 7,8-dihydropterin-6-yl-methyl-4-(beta-D-ribofuranosyl)aminobenzene 5'-phosphate synthase (EC 2.5.1.105)
   note: natural substrates
   ids: MetaCyc RXN-15734
Gene names in square brackets are Swiss-Prot proteins with that EC number.